SynGO synapse annotation of Prkcb
Organism: Mus musculus
Type: Gene Ontology causal activity model
Rationale: It is demonstrated that a PKC beta knockout abolishes post-tetanic potentiation (PTP), in the Calyx of Held. It is also shown that PTP operates at least partly due to a potentiation in readily releasable pool size, and that this potentiation is lost in the PKC alpha/beta knockout. It should be noted that at some synapses, PKC beta is not required for PTP (Wang et.al. 2016).. Experimental description: Robust PTP was observed in wild-type mice. (...) Representative experiments show that somewhat smaller PTP was observed in PKCα-/- animals (Figure 2B), and PTP was greatly reduced in PKCβ-/- (Figure 2C) and PKCα-/-β-/- mice (Figure 2D).

Annotated activities:
1. activity of Prkcb [knockout, patch-clamp recording: PMID 21658591]
   part of: regulation of synaptic vesicle exocytosis (occurs in calyx of Held) [PMID 21658591]

Gene products: Prkcb